MNXR149471: ent-kaurenal 19-hydroxylase

Reaction: ent-kaur-16-en-19-al + a reduced flavin + O2 = ent-kaur-16-en-19-oate + an oxidized flavin + H2O
Not balanced or not checked.
Compounds:
- ent-kaur-16-en-19-al (MNXM1364076; chebi:15418), C20H30O, charge 0, SMILES C=C1C[C@@]23CC[C@H]4[C@@](C)(CCC[C@@]4(C)C=O)[C@@H]2CC[C@@H]1C3
- a reduced flavin (MNXM728238; chebi:62787), C12H11N4O2*, charge 0, SMILES [*]N1C2=CC(C)=C(C)C=C2NC2=C1NC(=O)NC2=O
- O2 (MNXM735438; chebi:15379), O2, charge 0, SMILES O=O
- ent-kaur-16-en-19-oate (MNXM728350; chebi:57297), C20H29O2, charge -1, SMILES C=C1C[C@@]23CC[C@H]4[C@@](C)(CCC[C@@]4(C)C(=O)[O-])[C@@H]2CC[C@@H]1C3
- an oxidized flavin (MNXM729100; chebi:60531), C12H8N4O2*, charge -1, SMILES [*]N1C2=CC(C)=C(C)C=C2N=C2C(=O)[N-]C(=O)N=C21
- H2O (WATER; mnx:WATER), H2O, charge 0, SMILES [H]O[H]

The same reaction in each source database:
- MetaCyc RXN-7580 (ent-kaurenal 19-hydroxylase; ent-kaur-16-ene,NADPH:oxygen oxidoreductase (hydroxylating)): ent-kaurenal + a reduced [NADPH-hemoprotein reductase] + dioxygen => ent-kaur-16-en-19-oate + an oxidized [NADPH-hemoprotein reductase] + H2O + H+
